Organisms with evidence: Fusarium fujikuroi
Source: MetaCyc

Reaction steps:
1. ent-kaurene + oxygen + a reduced [NADPH-hemoprotein reductase] => ent-kaurenol + H2O + an oxidized [NADPH-hemoprotein reductase] (EC 1.14.13.78)
   enzyme: ent-kaur-16-ene,NADPH:oxygen oxidoreductase (hydroxylating) [Gibberella fujikuroi], encoded by CYP503 (O94142)
   enzyme: ent-kaur-16-ene oxidase [Pisum sativum], encoded by CYP701A10 (Q6XAF4)
2. ent-kaurenol + a reduced [NADPH-hemoprotein reductase] + oxygen => ent-kaurenal + an oxidized [NADPH-hemoprotein reductase] + 2 H2O (EC 1.14.13.78)
   enzyme: ent-kaur-16-en-19-ol oxidase [Pisum sativum], encoded by CYP701A10 (Q6XAF4)
   enzyme: ent-kaur-16-en-19-ol,NADPH:oxygen oxidoreductase (hydroxylating) [Gibberella fujikuroi], encoded by CYP503 (O94142)
3. ent-kaurenal + a reduced [NADPH-hemoprotein reductase] + oxygen => ent-kaur-16-en-19-oate + an oxidized [NADPH-hemoprotein reductase] + H2O + H+ (EC 1.14.13.78)
   enzyme: ent-kaur-16-en-19-al oxidase [Pisum sativum], encoded by CYP701A10 (Q6XAF4)
   enzyme: ent-kaur-16-en-19-al,NADPH:oxygen oxidoreductase (hydroxylating) [Gibberella fujikuroi], encoded by CYP503 (O94142)
4. ent-kaur-16-en-19-oate + oxygen + a reduced [NADPH-hemoprotein reductase] => ent-7α-hydroxykaur-16-en-19-oate + H2O + an oxidized [NADPH-hemoprotein reductase] (EC 1.14.13.79)
   enzyme: ent-kaurenoate monooxygenase [Gibberella fujikuroi], encoded by P450-1 (O74292)
   enzyme: ent-kaurenoate monooxygenase [Arabidopsis thaliana], encoded by KAO1 (At1g05160), KAO2 (At2g32440)
   enzyme: ent-kaurenoate monooxygenase [Pisum sativum], encoded by KAO2 (Q84ZW0), KAO1 (Q84ZW1)
5. ent-7α-hydroxykaur-16-en-19-oate + a reduced [NADPH-hemoprotein reductase] + oxygen => gibberellin A12-aldehyde + an oxidized [NADPH-hemoprotein reductase] + 2 H2O (EC 1.14.13.79)
   enzyme: ent-7α-hydroxykaur-16-en-19-oate monooxygenase [Gibberella fujikuroi], encoded by P450-1 (O74292)
   enzyme: ent-7α-hydroxykaur-16-en-19-oate monooxygenase [Arabidopsis thaliana], encoded by KAO1 (At1g05160), KAO2 (At2g32440)
   enzyme: ent-7α-hydroxykaur-16-en-19-oate monooxygenase [Pisum sativum], encoded by KAO2 (Q84ZW0), KAO1 (Q84ZW1)
6. gibberellin A12-aldehyde + oxygen + a reduced [NADPH-hemoprotein reductase] => gibberellin A14-aldehyde + H2O + an oxidized [NADPH-hemoprotein reductase] (EC 1.14.14.-)
   enzyme: GA12-aldehyde monooxygenase [Gibberella fujikuroi], encoded by P450-1 (O74292)
7. gibberellin A14-aldehyde + a reduced [NADPH-hemoprotein reductase] + oxygen => gibberellin A14 + an oxidized [NADPH-hemoprotein reductase] + H2O + H+ (EC 1.14.14.-)
   enzyme: GA14-aldehyde monooxygenase [Gibberella fujikuroi], encoded by P450-1 (O74292)
8. gibberellin A14 + 4 oxygen + 4 reduced [NADPH-hemoprotein reductase] + H+ => gibberellin A4 + CO2 + 4 oxidized [NADPH-hemoprotein reductase] + 6 H2O (EC 1.14.14.-)
   enzyme: gibberellin A14,NADPH:oxygen oxidoreductase [Gibberella fujikuroi], encoded by P450-2 (O74293)
9. gibberellin A4 + oxygen + a reduced unknown electron carrier => gibberellin A7 + 2 H2O + an oxidized unknown electron carrier (EC 1.14.19.-)
   enzyme: gibberellin A4-desaturase [Gibberella fujikuroi], encoded by DES (Q96UG5)
   enzyme: GA4 desaturase [Oryza sativa], encoded by GA3ox1 (Q94IE3)
10. gibberellin A7 + oxygen + a reduced [NADPH-hemoprotein reductase] => gibberellin A3 + H2O + an oxidized [NADPH-hemoprotein reductase] (EC 1.14.14.-)
   enzyme: gibberellin A7-hydroxylase [Gibberella fujikuroi], encoded by P450-3 (O74294)
11. gibberellin A4 + oxygen + a reduced [NADPH-hemoprotein reductase] => gibberellin A1 + H2O + an oxidized [NADPH-hemoprotein reductase] (EC 1.14.14.-)
   enzyme: gibberellin A4  hydroxylase [Gibberella fujikuroi], encoded by P450-3 (O74294)
   follows step 8
12. gibberellin A12-aldehyde + a reduced [NADPH-hemoprotein reductase] + oxygen => gibberellin A12 + an oxidized [NADPH-hemoprotein reductase] + H2O + H+ (EC 1.14.13.79)
   enzyme: GA12-aldehyde monooxygenase [Gibberella fujikuroi], encoded by P450-1 (O74292)
   enzyme: GA12-aldehyde monooxygenase [Arabidopsis thaliana], encoded by KAO1 (At1g05160), KAO2 (At2g32440)
   enzyme: GA12-aldehyde monooxygenase [Pisum sativum], encoded by KAO2 (Q84ZW0), KAO1 (Q84ZW1)
   follows step 5
13. gibberellin A12 + 4 oxygen + 4 reduced [NADPH-hemoprotein reductase] + H+ => gibberellin A9 + CO2 + 4 oxidized [NADPH-hemoprotein reductase] + 6 H2O (EC 1.14.14.-)
   enzyme: gibberellin A12,NADPH:oxygen oxidoreductase [Gibberella fujikuroi], encoded by P450-2 (O74293)
14. gibberellin A9 + oxygen + a reduced unknown electron carrier => gibberellin A40 + H2O + an oxidized unknown electron carrier (EC 1.14.11.-)
   enzyme: gibberellin A9 hydroxylase [Gibberella fujikuroi], encoded by DES (Q96UG5)
15. gibberellin A9 + oxygen + a reduced unknown electron carrier => gibberellin A120 + 2 H2O + an oxidized unknown electron carrier (EC 1.14.19.-)
   enzyme: gibberellin A9-desaturase [Gibberella fujikuroi], encoded by DES (Q96UG5)
   follows step 13

Genes (9): CYP503, CYP701A10, P450-1, KAO1, KAO2, P450-2, DES, GA3ox1, P450-3

The pathway described above is: gibberellin biosynthesis IV (Gibberella fujikuroi)

Identifier: PWY-5047
Synonyms: GA3 biosynthesis
Pathway class: Gibberellin biosynthesis
Linked pathways: ent-kaurene -> ent-kaurene biosynthesis I
Expected taxonomic range: Fungi
References: PMID 12475622, 11986764, 5638147, 15037621, 11320210, 11943776

Summary:
General Background

Gibberellins are diterpenes which, in higher plants, are synthesized in the plastids from glyceraldehyde-3-phosphate and pyruvate via the isopentenyl diphosphate (IPP). They all have either 19 or 20 carbon units grouped into either four or five ring systems (see gibberellin A12 and gibberellin A9, respectively). The fifth ring is a lactone ring. GAs containing a tetracyclic ent-gibberellane structure ( gibberellin A12) are called C20-GAs, whereas GAs containing a pentacyclic 20-nor-ent-gibberellane structure ( gibberellin A9) are called C19-GAs. C20-GAs do not usually have biological activity but can be metabolized to active C19-GAs (note that not all C19-GAs are bioactive).

At the time of this review, 136 fully characterized gibberellins (starting with GA1 [PMID 5638147]) have been identified in more than a hundred vascular plant species, seven bacteria and seven fungi [PMID 11986764]. Of these gibberellins only a few have biological activity. Many of the GAs identified early in the history of the discovery of these hormones are the ones which possess the highest biological activity. These include GA1, GA3, GA4, GA5, GA6 and GA7. GA1 is the most active GA for stem elongation in Zea mays and Pisum sativum, while GA4 is the most active GA in Cucurbitaceae and in Arabidopsis thaliana. GA3 (gibberellic acid), on the other hand, has been identified in more than 40 plants and is the major GA in the fungus Fusarium fujikuroi. GA3 is used commercially to promote seed germination, stem elongation and fruit growth. In Lolium, GA5 and GA6 have been shown to enhance flowering, whilst GA1 and GA4 enhanced stem elongation [PMID 12475622].

Gibberellins are believed to be synthesized in young tissues of the shoot and also the developing seed. It is uncertain whether young root tissues also produce gibberellins. There is also some evidence that leaves may be the source of some biosynthesis.

Certain commercial chemicals which are used to stunt growth do so in part because they block the synthesis of gibberellins. Some of these chemicals are phosphon D, AMO-1618, cycocel, ancymidol and paclobutrazol (more inhibitors of GA biosynthesis can be found in [Sponsel04]). Active gibberellin A3 is degraded much slower which helps to explain the symptoms observed in the disease bakanae caused by the rice pathogen Fusarium fujikuroi. This pathogen is used in industry for its ability to produce large amounts of GA3 which it secretes. Incidentally, GA3 is only a minor GA in most plant species.

About This Pathway

The biosynthesis of GA3 in Fusarium fujikuroi occurs through successive oxidation steps via GA14. Unlike what is seen in plants (see gibberellin biosynthesis II (early C-3 hydroxylation)), the main route of production of GA14 occurs via GA14-aldehyde rather than GA12, which only represents a minor route of GA14 synthesis in Fusarium [PMID 11320210]. Following the production of GA14 the gibberellin 20-oxidase encoded by gene P450-2, catalyzes the removal of C-20, thereby forming the C19-skeleton in GA4. This protein (GfGA20OX) differs from its plant counterpart in that it is a P450 monooxygenase rather than a dioxygenase. Distinctly from the plant GA 20-oxidases, GfGA20OX does not appear to accumulate the alcohol and aldehyde intermediates observed with dioxygenases, indicating that in the case of the Fusarium enzyme, the intermediates may not be released from the enzyme active site and are instead efficiently sequentially metabolized to form GA4 [PMID 11943776]. The following two steps are catalyzed by a gibberellin 1,2-desaturase and a gibberellin 13-hydroxylase to produce GA7 and finally GA3, respectively. The main (but not only) electron donor for the monooxygenases of this pathway in Gibberellla is the NADPH-cytochrome P450 reductase CPR-Gf [PMID 15037621].
